Fe(3+) dicitrate transport protein fecA (fecA, PA3901)

Organism: Pseudomonas aeruginosa PAO1
Location: Cell outer membrane
General function: Involved in receptor activity
Specific function: FecA is the outer membrane receptor protein in the Fe(3+) dicitrate transport system